RABEP2
Organism: Homo sapiens
Protein name: Rab GTPase-binding effector protein 2

Receptors in cell-cell communication lists:
1. NTRK1 (High affinity nerve growth factor receptor): listed by NicheNet v1; predicted